INO80 complex is a component of the TOR signaling pathway that regulates metabolic gene expression
Chromatin-remodeling links metabolic signaling to gene expression. Ashby J. Morrison. Mol Metab. 2020 Aug;38:100973. PMC7300377, F2

INO80 complex is a component of the TOR signaling pathway that regulates metabolic gene expression. The model illustrates the INO80 complex at promoters targeted by Msn2/4, Tod6, and Dot6 that are phosphorylated in the TORC1 signaling pathway and regulate ribosome biogenesis, nitrogen metabolism, and stress responses. The INO80 complex is a model of the electron microscopy-derived structure bound to a nucleosome (PDB and 6FML) []. DNA is shown in green and the INO80-bound nucleosome in red. The INO80 complex regulates promoter accessibility and histone acetylation at target genes. TORC1 signaling regulates Msn2/4 subcellular localization and Tod6/Dot6 chromatin recruitment.

Possible Homo sapiens genes, matched automatically to the figure's text: INO80
